A biochemical reaction

## Equation
Acetyl-CoA + Maltose <=> CoA + Acetyl-maltose

## Compounds
CoA (C00010, C21H36N7O16P3S)
Acetyl-CoA (C00024, C23H38N7O17P3S)
Maltose (C00208, C12H22O11)
Acetyl-maltose (C02130, C14H24O12)

## Substrate-product pairs
CoA / Acetyl-CoA (RC00004)
Maltose / Acetyl-maltose (RC00041)

This reaction is acetyl-CoA:maltose O-acetyltransferase.
KEGG reaction R01556

## Enzymes
maltose O-acetyltransferase (EC 2.3.1.79)

## Comment
Same as: R06251

## Cross-references
RHEA: 10459
